Organism: Mus musculus

Components:
- Cep152 (Centrosomal protein of 152 kDa, UniProt A2AUM9)
- Plk4 (Serine/threonine-protein kinase PLK4, UniProt Q64702)

Evidence: biological system reconstruction evidence based on orthology evidence used in manual assertion (ECO:0005544)

Complex: CEP152-PLK4 complex
Complex Portal accession: CPX-1160

A protein complex essential for centriole biogenesis; temporarily part of the procentriole to which it recruits further proteins involved in procentriole formation. Snatches PLK4 away from CEP192-PLK4 complex (CPX-1298). Impairment of centriole duplication eventually leads to impaired spindle formation and mitosis which is linked to tumorigenesis.

Properties: PLK4 interacts with CEP152 through the CPB domain (also called cryptic polo box). Complex forms a loose 60mer around the outside of the growing procentriole, connecting to ring of CEP192 (E9Q4Y4) laid down by CEP192-PLK4 complex (CPX-1298).

Gene Ontology: centriole replication (GO:0007099); procentriole (GO:0120098); procentriole replication complex (GO:0120099)